Proposed mode for the protection against intrahepatic cholestasis induced by fenofibrate
Inhibition of JNK signalling mediates PPARα‐dependent protection against intrahepatic cholestasis by fenofibrate. Manyun Dai, et al. Br J Pharmacol. 2017 Sep;174(18):3000-3017. PMC5573431, F10

Proposed mode for the protection against intrahepatic cholestasis induced by fenofibrate. The protection involves inhibition of the JNK pathway and is dependent on both PPARα and the dose of the PPARα agonist. Solid lines denote biological responses, toxicological or pharmacological actions. Broken lines denote the responses or actions that contribute little to the indicated pathways or endpoints. Bold arrow of JNK pathway inhibition denotes that it is critically involved in the protective effects of fenofibrate.

Candidate Homo sapiens genes, from OCR of the figure and alias matching: MAPK10, MAPK9, STAT3, ABCC4, MAPK8, SLCO1C1, NFKB1
